Role of clathrin adaptor proteins in melanosome biogenesis
It takes two to tango to the melanosome. Aparna Lakkaraju, et al. J Cell Biol. 2009 Oct 19;187(2):161-163. PMC2768836, F1

Role of clathrin adaptor proteins in melanosome biogenesis. Post-Golgi trafficking routes of three melanosome cargoes (Pmel17, tyrosinase, and Tyrp1) in melanocytes are shown. Newly synthesized Pmel17 is transported to the limiting membrane and intraluminal vesicles of stage I melanosomes/early sorting endosomes via the plasma membrane. This process (depicted by a question mark) might involve clathrin and AP-2. From these EEA1-positive vacuolar endosomes, Pmel17 is sorted away from the late endosome/multivesicular body pathway into stage II melanosomes. Little is known as to how the enzymes essential for melanin synthesis, tyrosinase and Tyrp1, are sorted from the TGN to early REs, and it is likely that clathrin and its adaptors are involved in this process. Tyrosinase, which binds both AP-1 and -3, is transported to stage III melanosomes from tubular regions of REs, containing Tf/TfR and Rab11, by two distinct routes: one regulated by AP-3 and the other regulated by BLOC-1, BLOC-2, and perhaps AP-1. However, Tyrp1 binds only AP-1 and not AP-3, indicating a divergence of sorting mechanisms between tyrosinase and Tyrp1. now show that AP-1 interacts with the kinesin motor KIF13A to transport recycling endosomal domains to the melanocytic cell periphery. The close apposition of Tyrp1-containing tubules with melanosomes allows cargo transfer and biogenesis of stage III and IV melanosomes. Although Tf is found in these peripheral endosomal tubules, there appears to be a filtering mechanism that sorts it out before the tubules fuse with melanosomes. It is likely, although not yet confirmed, that BLOC-1 and -2 act in concert with AP-1 to transport Tyrp1. The tissue-specific Rabs, Rab32 and Rab38, might function in any or all of these pathways.

Automatic matches of the figure's words to Homo sapiens gene names (unchecked): EEA1, KIF13A, TF
